Organism: Bacillus pumilus (strain SAFR-032)

Member: Coproporphyrin III ferrochelatase, gene cpfC (BPUM_0959), UniProt A8FBM6, EC 4.99.1.9
  coproporphyrin III + Fe(2+) => Fe-coproporphyrin III + 2 H(+) [RHEA:49572]
  Location: Cytoplasm
  Evidence for the pathway: by sequence model

Pathway: protoheme biosynthesis (porphyrin-containing compound metabolism) in Bacillus pumilus (strain SAFR-032).
